Target: CFAP53
Organism: Homo sapiens
Identifier: Q96M91
Protein name: Cilia- and flagella-associated protein 53

Regulation collected from pathway and interaction resources:
- Binding partners, no direction known: CCDC85B [HPRD, SPIKE; PMID 16189514]; TEX11 [HPRD, SPIKE; PMID 16189514, 16713569]

Intercellular roles and location: ecm, intracellular